A drug group

[Class]
Other
DG02029  Muscle relaxant
DG01974  Centrally acting muscle relaxant
DG01974  Centrally acting muscle relaxant

The drug group described above: Orphenadrine
KEGG drug group DG01252

[Members]
D08305  Orphenadrine (INN)
D00774  Orphenadrine citrate (USP)  <US>
D02599  Orphenadrine hydrochloride
